Relations of Homo sapiens UBASH3A in Comparative Toxicogenomics Database, through Pathway Commons
Gene-to-gene relations here were derived automatically, often by joining two papers through a shared chemical. They need not mean that one gene acts on the other.

UBASH3A has its expression controlled by ESR2 [PMID 20404318].
UBASH3A is affected by 17beta-estradiol [PMID 20404318]; Aflatoxin B2 alpha [PMID 30157460]; Arsenic Trioxide [PMID 27829220]; N(alpha)-methyl-L-tryptophan [PMID 31054353]; aflatoxin B1 [PMID 30157460]; alpha phellandrene [PMID 25075043]; benzo[a]pyrene [PMID 27901495]; diuron [PMID 35967413]; nickel atom [PMID 25583101]; ozone [PMID 35430440]; silicon dioxide [PMID 23806026]; valproic acid [PMID 29154799].